maleylacetone
Homo sapiens, Comparative Toxicogenomics Database, MeSH C460372

Maleylacetone results in decreased activity of protein:
- GSTZ1 (PMID 10471397)

Interactions in context:
- GSTZ1 protein affects the metabolism of maleylacetone (PMID 12018993, 12119007)
- GSTZ1 protein polymorphism affects the metabolism of maleylacetone (PMID 12119007)
- maleylacetone results in increased alkylation of and results in decreased activity of GSTZ1 protein (PMID 12018993)
